Organism: Homo sapiens

Regulation collected from pathway and interaction resources:
1. ABL1 (Tyrosine-protein kinase ABL1) activates [this gene product] [PhosphoSite, REACH, SIGNOR, Sparser, iPTMnet; PMID 17384675, 17412694, 17018282, 30506978]
2. EP300 (Histone acetyltransferase p300) activates [this gene product] [HINT, IntAct, SPIKE; PMID 12527917, 20663877]
3. MAP3K14 (Mitogen-activated protein kinase kinase kinase 14) acts on [this gene product] [PhosphoPoint, SPIKE; PMID 14743216, 17145710]
4. MAP3K7 (Mitogen-activated protein kinase kinase kinase 7) acts on [this gene product] [PhosphoPoint, SPIKE; PMID 14743216, 17145710]
5. RIPK3 (Receptor-interacting serine/threonine-protein kinase 3) acts on [this gene product] [PhosphoPoint, SPIKE; PMID 14743216, 17145710]
6. CREBBP+EP300 complex activates [this gene product] [SIGNOR; PMID 12527917]
7. MAPK14 (Mitogen-activated protein kinase 14) acts on [this gene product] [PhosphoSite, iPTMnet; PMID 23110695]
8. MAPKAPK2 (MAP kinase-activated protein kinase 2) acts on [this gene product] [PhosphoSite, RLIMS-P, iPTMnet; PMID 23482664]
9. PAK5 (Serine/threonine-protein kinase PAK 5) activates [this gene product] [SIGNOR; PMID 34936874]
10. PIAS1 (E3 SUMO-protein ligase PIAS1) activates [this gene product] [SIGNOR; PMID 17369852]
11. PRKCA (Protein kinase C alpha type) inhibits [this gene product] [HPRD, PhosphoPoint, PhosphoSite, SIGNOR, iPTMnet, phosphoELM; PMID 7525583]
12. Signalling regulators without a cited paper, each acts on [this gene product]: ATM [SPIKE]; PRKCB, PRKCD, PRKCE, PRKCG [HPRD, phosphoELM]
13. Signalling regulators without a cited paper, each activates [this gene product]: TLK1 [Wang]
14. FOXO1 (Forkhead box protein O1) represses transcription of [this gene product] [Pavlidis2021; PMID 22810813]
15. FOXP3 (Forkhead box protein P3) regulates transcription of [this gene product] [HTRIdb; PMID 20554955]
16. MYC (Myc proto-oncogene protein) induces transcription of [this gene product] [ENCODE-proximal, RegNetwork, TFactS, TRED, DoRothEA confidence A; PMID 11085504]
17. ZNF331 (Zinc finger protein 331) represses transcription of [this gene product] [ExTRI, NTNU.Curated; PMID 22370639]
18. hsa-miR-1-3p targets the mRNA of [this gene product] [miRecords; PMID 15685193]
19. SRA1 acts on [this gene product] [LncRNADisease; PMID 21496640]
20. Sumoylation at Lys53 by PIAS1 [SIGNOR; PMID 17369852]
21. Phosphorylation at Thr69 by PAK5 [SIGNOR; PMID 34936874]
22. Phosphorylation at Ser198 by MAPKAPK2 [PhosphoSite, RLIMS-P; PMID 23482664]
23. Phosphorylation at Thr446 by MAPK14 [PhosphoSite]
24. Phosphorylation at Ser557 by PRKCA [HPRD, KEA, SIGNOR, phosphoELM; PMID 7525583]; PRKCB [HPRD, phosphoELM]; PRKCG [HPRD, phosphoELM]; PRKCD [HPRD, phosphoELM]; PRKCE [HPRD, phosphoELM]
25. Phosphorylation at Thr564 by MAPK14 [PhosphoSite]
26. Phosphorylation at Tyr593 by ABL1 [PhosphoSite, REACH, SIGNOR, Sparser; PMID 17018282, 30506978]
27. Binding partners, no direction known: AKAP8 [HPRD, Lit-BM-17; PMID 11279182]; CALM1 [BioGRID, HPRD; PMID 17696464, 7525583]; DDX17 [HINT, HPRD, IntAct, Lit-BM-17, SPIKE; PMID 24581491, 33961781, 35271311, 10837141, 22365833, 19995069, 12595555]; [this gene product] [HINT, NetPath; PMID 20941364, 22640416, 15464984, 18829551]; DROSHA [HINT, IntAct; PMID 18548003, 19626115, 22222205]; ESR1 [HINT, HPRD, Lit-BM-17, SPIKE; PMID 10409727, 11250900, 12738788, 21182205, 19995069, 20308691, 20663877, 25604459]; ESR2 [SPIKE; PMID 11250900]; FBL [HPRD, Lit-BM-17; PMID 10837141]; HNRNPH1 [HINT, Lit-BM-17; PMID 35271311, 17643375, 22365833]; NCOA1 [HPRD, SPIKE; PMID 11250900, 7537265]; NDRG1 [HPRD, SPIKE; PMID 17220478, 17145710]; POLR2A [HINT, IntAct; PMID 12527917, 17011493]; SMAD3 [HINT, HPRD, NetPath, SPIKE; PMID 15464984, 18548003, 19917253]; TNS3 [SPIKE; PMID 15660129, 19732724]

Intercellular roles and location: intracellular
NetPath pathways: Androgen receptor (AR); Transforming growth factor beta (TGF-beta) receptor

Target: DDX5
Identifier: P17844
Protein name: Probable ATP-dependent RNA helicase DDX5